VAC14: pathway-derived functional interactions
Reactome functional interaction network. Organism: Homo sapiens.

VAC14 is functionally linked, without direction, to [same complex] FIG4, PIKFYVE.